5-aminovaleric acid
Rattus norvegicus, Comparative Toxicogenomics Database, MeSH C013809

Effects on cell and tissue processes:
- [methylmercuric chloride affects amino acid biosynthetic process] which affects the abundance of 5-aminovaleric acid, in Feces (PMID 31918252)
- [Sodium Fluoride affects metabolic process] which results in decreased abundance of 5-aminovaleric acid, in Serum (PMID 34089294)
